Organism: Caulobacterales
Source: RegPrecise 3
Regulator type: Transcription factor
Regulation mode: repressor
Genomes: Caulobacter sp. K31 (11 genes); Caulobacter segnis ATCC 21756 (11 genes)
Most common sites: CAACTGGATCAGACCACTGA, ATTTTGGTCTATACCAGAAT, GATTTGGTCTAGACCAGAAC, ATTCTGGTATAGACCAAAAT, CAACTGGTTCATACCAGTTG, AATCTGGTCTATACCAAACT

Regulated gene orthologs, most conserved first:
- COG3511 (phospholipase C, phosphocholine-specific): 2 of 2 genomes (Caul_2987, Cseg_3204)
- COG4341 (Predicted HD phosphohydrolase): 2 of 2 genomes (Caul_2988, Cseg_3205)
- Cseg_3202 (conserved membrane protein, probable transporter): 2 of 2 genomes (Caul_2985, Cseg_3202)
- phnR (2-aminoethylphosphonate uptake and metabolism regulator, GntR family): 2 of 2 genomes (Caul_2986, Cseg_3203)
- omp (TonB-dependent receptor): 2 of 2 genomes (Caul_2995, Cseg_3212)
- Cseg_3211 (hypothetical protein): 2 of 2 genomes (Caul_2994, Cseg_3211)
- Cseg_3210 (aspartyl/asparaginyl beta-hydroxylase): 2 of 2 genomes (Caul_2993, Cseg_3210)
- Cseg_3209 (TPR repeat-containing protein): 2 of 2 genomes (Caul_2992, Cseg_3209)
- Cseg_3208 (aspartyl/asparaginyl beta-hydroxylase): 2 of 2 genomes (Caul_2991, Cseg_3208)
- Cseg_3207 (FAD dependent oxidoreductase): 2 of 2 genomes (Caul_2990, Cseg_3207)
- phnX (Phosphonoacetaldehyde hydrolase (EC 3.11.1.1)): 2 of 2 genomes (Caul_2989, Cseg_3206)

Regulog: PhnR - Caulobacterales
Biological process: Phosphonate utilization; 2-aminoethylphosphonate utilization
Regulator family: GntR/Others
